Organism: Mus musculus

Receptors in cell-cell communication lists:
1. Jag1 (Protein jagged-1): listed by Baccin 2020, OmniPath ligrecextra; most lists have ligand and receptor the other way round; membrane ligand; curators' verdict: correct; PMID 11006133, 12482954, 14714274, 22487239
2. Jag2 (Protein jagged-2): listed by Baccin 2020, OmniPath ligrecextra; most lists have ligand and receptor the other way round; membrane ligand; curators' verdict: not expressed; PMID 16713569, 11006133
3. Dll1 (Delta-like protein 1): listed by Baccin 2020; most lists have ligand and receptor the other way round; membrane ligand; curators' verdict: correct; PMID 11006133
4. Dll4 (Delta-like protein 4): listed by Baccin 2020; most lists have ligand and receptor the other way round; membrane ligand; curators' verdict: correct; PMID 10837024

Ligand: Notch3
Protein name: Neurogenic locus notch homolog protein 3